Pathway figure: Life, death, and autophagy in cancer: NFKB turns up everywhere
Paper: Life, death, and autophagy in cancer: NF-κB turns up everywhere. Daniela Verzella, et al. Cell Death Dis. 2020 Mar;11(3):210. PMC7105474, F3
Automatic matches of the figure's words to Homo sapiens gene names (unchecked): TRAF2, CAV1, RELA, RELB

Caption: Reactive oxygen species (ROS) generated by cancer cells promotes NF-κΒ and HIF-1 activation in CAFs. In turn, these two transcription factors induce the autophagic degradation of caveolin 1 (Cav-1). Consequently, loss of Cav-1 amplifies oxidative stress and triggers glycolytic catabolism and lactate extrusion, thus promoting the anabolic growth of adjacent cancer cells. In TAMs, the autophagic degradation of RELA/p65 induced by TLR2 activation promotes the M2-like phenotype in the context of HCC. On the contrary, the lysosomal degradation of TRAF2 induced by baicalin treatment determines the transcriptional activation of RelB/p52 pathway, thus reprogramming TAMs towards the pro-inflammatory M1-like phenotype and counteracting HCC.
